SH2B1: pathway-derived functional interactions
Reactome functional interaction network. Organism: Homo sapiens.

SH2B1 acts on [activation] GHR.
SH2B1 is functionally linked, without direction, to [same complex, same reaction, shared input] CSH1, GH1, GH2, JAK2, PRL, PRLR.
SH2B1 is functionally linked, without direction, to [same complex, shared input] IRS1, IRS2, LEP, LEPR.